Reaction catalysed:
- pentalenolactone F + 2 reduced [2Fe-2S]-[ferredoxin] + O2 + 2 H(+) = pentalenolactone + 2 oxidized [2Fe-2S]-[ferredoxin] + 2 H2O
Rhea reactions: pentalenolactone F + 2 reduced [2Fe-2S]-[ferredoxin] + O2 + 2 H(+) = pentalenolactone + 2 oxidized [2Fe-2S]-[ferredoxin] + 2 H2O (RHEA:34575)
Cofactors recorded on its proteins: heme (2)
Pathways recorded on its proteins:
- Antibiotic biosynthesis; pentalenolactone biosynthesis (2)

Swiss-Prot proteins (2 in 2 organisms):
- Streptomyces arenae: pntM (E3VWI3)
- Streptomyces exfoliatus (Streptomyces hydrogenans): penM (E3VWJ9)

This is EC 1.14.19.8, pentalenolactone synthase.
Class: Oxidoreductases (EC 1.-.-.-) > Acting on paired donors, with incorporation or reduction of molecular oxygen. The oxygen incorporated need not be derived from O2 (EC 1.14.-.-) > With oxidation of a pair of donors resulting in the reduction of molecular oxygen to two molecules of water (EC 1.14.19.-)
Comments:
- Isolated from the bacteria Streptomyces exfoliatus and Streptomyces arenae.
- Formerly EC 1.3.7.10.
